Besozzi2012 - Oscillatory regimes in the Ras/cAMP/PKA pathway in S.cerevisiae (BioModels BIOMD0000000478)

Organism: Saccharomyces cerevisiae
Publication: PMID 22818197
Annotated as: GO:0010737, GO:0019933, PW:0000543

Besozzi2012 - Oscillatory regimes in the Ras/cAMP/PKA pathway in S.cerevisiae
Mechanistic model of the Ras/cAMP/PKA in yeast S.cerevisiae. The Ras/cAMP/PKA pathway plays a major role in the regulation of metabolism, stress resistance and cell cycle progress and is tightly regulated by multiple feedback loops, exerted by the protein kinase A (PKA). This model investigates the dynamics of the second messenger cAMP on Ras/cAMP/PKA pathway, to determine the effects of the feedback mechanisms on establising stable oscillatory regimes.
The model has been defined according to the stochastic formulation of chemical kinetics [Gillespie DT, 1977] , which requires to specify the set of molecular species occurring in the pathway and their respective interactions, formally described as a set of biochemical reactions.
The volume considered for this system is 30fL; this value can be used to convert the model into the deterministic formulation.
This model is described in the article:
The role of feedback control mechanisms on the establishment of oscillatory regimes in the Ras/cAMP/PKA pathway in S. cerevisiae.
Besozzi D, Cazzaniga P, Pescini D, Mauri G, Colombo S, Martegani E.
EURASIP J Bioinform Syst Biol. 2012 Jul 20;2012(1):10.
Abstract:
In the yeast Saccharomyces cerevisiae, the Ras/cAMP/PKA pathway is involved in the regulation of cell growth and proliferation in response to nutritional sensing and stress conditions. The pathway is tightly regulated by multiple feedback loops, exerted by the protein kinase A (PKA) on a few pivotal components of the pathway. In this article, we investigate the dynamics of the second messenger cAMP by performing stochastic simulations and parameter sweep analysis of a mechanistic model of the Ras/cAMP/PKA pathway, to determine the effects that the modulation of these feedback mechanisms has on the establishment of stable oscillatory regimes. In particular, we start by studying the role of phosphodiesterases, the enzymes that catalyze the degradation of cAMP, which represent the major negative feedback in this pathway. Then, we show the results on cAMP oscillations when perturbing the amount of protein Cdc25 coupled with the alteration of the intracellular ratio of the guanine nucleotides (GTP/GDP), which are known to regulate the switch of the GTPase Ras protein. This multi-level regulation of the amplitude and frequency of oscillations in the Ras/cAMP/PKA pathway might act as a fine tuning mechanism for the downstream targets of PKA, as also recently evidenced by some experimental investigations on the nucleocytoplasmic shuttling of the transcription factor Msn2 in yeast cells.

Compartments: compartment01 (size 1) GO:0005623

Species
- Ras2_GDP: initial 20000; CHEBI:17552; UniProt P01120 RAS2
- Cdc25: initial 300; UniProt P04821 CDC25
- Ras2_GDP_Cdc25: initial 0; CHEBI:17552; UniProt P04821 CDC25; UniProt P01120 RAS2
- Ras2_Cdc25: initial 0; UniProt P04821 CDC25; UniProt P01120 RAS2
- GDP: initial 1.5e+06; fixed; CHEBI:17552
- GTP: initial 5e+06; fixed; CHEBI:15996
- Ras2_GTP_Cdc25: initial 0; CHEBI:15996; UniProt P04821 CDC25; UniProt P01120 RAS2
- Ras2_GTP: initial 0; CHEBI:15996; UniProt P01120 RAS2
- Ira2: initial 200; UniProt P19158 IRA2
- Ras2_GTP_Ira2: initial 0; CHEBI:15996; UniProt P19158 IRA2; UniProt P01120 RAS2
- CYR1: initial 200; UniProt P08678 CYR1
- Ras2_GTP_CYR1: initial 0; CHEBI:15996; UniProt P08678 CYR1; UniProt P01120 RAS2
- ATP: initial 2.4e+07; fixed; CHEBI:15422
- cAMP: initial 0; CHEBI:17489
- PKA: initial 2500; EC 2.7.11.11
- cAMP_PKA: initial 0; CHEBI:17489; EC 2.7.11.11
- IIcAMP_PKA: initial 0; CHEBI:17489; EC 2.7.11.11
- IIIcAMP_PKA: initial 0; CHEBI:17489; EC 2.7.11.11
- IVcAMP_PKA: initial 0; CHEBI:17489; EC 2.7.11.11
- C: initial 0; UniProt P05986 TPK3; UniProt P06245 TPK2; UniProt P06244 TPK1
- R_2cAMP: initial 0; CHEBI:17489; UniProt P07278 BCY1
- R: initial 0; UniProt P07278 BCY1
- R_C: initial 0; UniProt P07278 BCY1; UniProt P05986 TPK3; UniProt P06245 TPK2; UniProt P06244 TPK1
- Pde1: initial 1400; UniProt P22434 PDE1
- Pde1f: initial 0; UniProt P22434 PDE1
- cAMP_Pde1f: initial 0; CHEBI:17489; UniProt P22434 PDE1
- AMP: initial 0; CHEBI:16027
- PPA2: initial 4000; UniProt P28239 PPA2
- Pde2: initial 6500; UniProt P06776 PDE2
- cAMP_Pde2: initial 0; CHEBI:17489; UniProt P06776 PDE2
- Cdc25f: initial 0; UniProt P04821 CDC25
- Ira2P: initial 0; UniProt P19158 IRA2
- Ras2_GTP_Ira2P: initial 0; CHEBI:15996; UniProt P01120 RAS2; UniProt P19158 IRA2

Reactions
1. R0: Ras2_GDP + Cdc25 => Ras2_GDP_Cdc25
   modifiers: Ras2_GDP, Cdc25
   rate = K0 * Ras2_GDP * Cdc25
2. R1: Ras2_GDP_Cdc25 => Ras2_GDP + Cdc25
   modifier: Ras2_GDP_Cdc25
   rate = K1 * Ras2_GDP_Cdc25
3. R2: Ras2_GDP_Cdc25 => Ras2_Cdc25 + GDP
   modifier: Ras2_GDP_Cdc25
   rate = K2 * Ras2_GDP_Cdc25
4. R3: Ras2_Cdc25 + GDP => Ras2_GDP_Cdc25
   modifiers: Ras2_Cdc25, GDP
   rate = K3 * Ras2_Cdc25 * GDP
5. R4: Ras2_Cdc25 + GTP => Ras2_GTP_Cdc25
   modifiers: Ras2_Cdc25, GTP
   rate = K4 * Ras2_Cdc25 * GTP
6. R5: Ras2_GTP_Cdc25 => Ras2_Cdc25 + GTP
   modifier: Ras2_GTP_Cdc25
   rate = K5 * Ras2_GTP_Cdc25
7. R6: Ras2_GTP_Cdc25 => Cdc25 + Ras2_GTP
   modifier: Ras2_GTP_Cdc25
   rate = K6 * Ras2_GTP_Cdc25
8. R7: Cdc25 + Ras2_GTP => Ras2_GTP_Cdc25
   modifiers: Cdc25, Ras2_GTP
   rate = K7 * Cdc25 * Ras2_GTP
9. R8: Ras2_GTP + Ira2 => Ras2_GTP_Ira2
   modifiers: Ras2_GTP, Ira2
   rate = K8 * Ras2_GTP * Ira2
10. R9: Ras2_GTP_Ira2 => Ras2_GDP + Ira2
   modifier: Ras2_GTP_Ira2
   rate = K9 * Ras2_GTP_Ira2
11. R10: Ras2_GTP + CYR1 => Ras2_GTP_CYR1
   modifiers: Ras2_GTP, CYR1
   rate = K10 * Ras2_GTP * CYR1
12. R11: Ras2_GTP_CYR1 + ATP => Ras2_GTP_CYR1 + cAMP
   modifiers: Ras2_GTP_CYR1, ATP
   rate = K11 * Ras2_GTP_CYR1 * ATP
13. R12: Ira2 + Ras2_GTP_CYR1 => Ras2_GDP + Ira2 + CYR1
   modifiers: Ira2, Ras2_GTP_CYR1
   rate = K12 * Ira2 * Ras2_GTP_CYR1
14. R13: cAMP + PKA => cAMP_PKA
   modifiers: cAMP, PKA
   rate = K13 * cAMP * PKA
15. R14: cAMP + cAMP_PKA => IIcAMP_PKA
   modifiers: cAMP, cAMP_PKA
   rate = K14 * cAMP * cAMP_PKA
16. R15: cAMP + IIcAMP_PKA => IIIcAMP_PKA
   modifiers: cAMP, IIcAMP_PKA
   rate = K15 * cAMP * IIcAMP_PKA
17. R16: cAMP + IIIcAMP_PKA => IVcAMP_PKA
   modifiers: cAMP, IIIcAMP_PKA
   rate = K16 * cAMP * IIIcAMP_PKA
18. R17: IVcAMP_PKA => cAMP + IIIcAMP_PKA
   modifier: IVcAMP_PKA
   rate = K17 * IVcAMP_PKA
19. R18: IIIcAMP_PKA => cAMP + IIcAMP_PKA
   modifier: IIIcAMP_PKA
   rate = K18 * IIIcAMP_PKA
20. R19: IIcAMP_PKA => cAMP + cAMP_PKA
   modifier: IIcAMP_PKA
   rate = K19 * IIcAMP_PKA
21. R20: cAMP_PKA => cAMP + PKA
   modifier: cAMP_PKA
   rate = K20 * cAMP_PKA
22. R21: IVcAMP_PKA => 2 C + 2 R_2cAMP
   modifier: IVcAMP_PKA
   rate = K21 * IVcAMP_PKA
23. R22: R_2cAMP => 2 cAMP + R
   modifier: R_2cAMP
   rate = K22 * R_2cAMP
24. R23: C + R => R_C
   modifiers: C, R
   rate = K23 * C * R
25. R24: 2 R_C => PKA
   modifier: R_C
   rate = K24 * R_C * (R_C - 1) / 2
26. R25: C + Pde1 => C + Pde1f
   modifiers: C, Pde1
   rate = K25 * C * Pde1
27. R26: cAMP + Pde1f => cAMP_Pde1f
   modifiers: cAMP, Pde1f
   rate = K26 * cAMP * Pde1f
28. R27: cAMP_Pde1f => cAMP + Pde1f
   modifier: cAMP_Pde1f
   rate = K27 * cAMP_Pde1f
29. R28: cAMP_Pde1f => Pde1f + AMP
   modifier: cAMP_Pde1f
   rate = K28 * cAMP_Pde1f
30. R29: Pde1f + PPA2 => Pde1 + PPA2
   modifiers: Pde1f, PPA2
   rate = K29 * Pde1f * PPA2
31. R30: cAMP + Pde2 => cAMP_Pde2
   modifiers: cAMP, Pde2
   rate = K30 * cAMP * Pde2
32. R31: cAMP_Pde2 => cAMP + Pde2
   modifier: cAMP_Pde2
   rate = K31 * cAMP_Pde2
33. R32: cAMP_Pde2 => AMP + Pde2
   modifier: cAMP_Pde2
   rate = K32 * cAMP_Pde2
34. R33: Cdc25 + C => C + Cdc25f
   modifiers: Cdc25, C
   rate = K33 * Cdc25 * C
35. R34: PPA2 + Cdc25f => Cdc25 + PPA2
   modifiers: PPA2, Cdc25f
   rate = K34 * PPA2 * Cdc25f
36. R35: Ira2 + C => C + Ira2P
   modifiers: Ira2, C
   rate = K35 * Ira2 * C
37. R36: Ras2_GTP + Ira2P => Ras2_GTP_Ira2P
   modifiers: Ras2_GTP, Ira2P
   rate = K36 * Ras2_GTP * Ira2P
38. R37: Ras2_GTP_Ira2P => Ras2_GDP + Ira2P
   modifier: Ras2_GTP_Ira2P
   rate = K37 * Ras2_GTP_Ira2P
39. R38: Ira2P => Ira2
   modifier: Ira2P
   rate = K38 * Ira2P

Parameters
K0 = 1 second^-1; K1 = 1 second^-1; K2 = 1.5 second^-1; K3 = 1 second^-1; K4 = 1 second^-1; K5 = 1 second^-1; K6 = 1 second^-1; K7 = 1 second^-1; K8 = 0.01 second^-1; K9 = 0.25 second^-1; K10 = 0.001 second^-1; K11 = 2.1e-06 second^-1
K12 = 0.001 second^-1; K13 = 1e-05 second^-1; K14 = 1e-05 second^-1; K15 = 1e-05 second^-1; K16 = 1e-05 second^-1; K17 = 0.1 second^-1; K18 = 0.1 second^-1; K19 = 0.1 second^-1; K20 = 0.1 second^-1; K21 = 1 second^-1; K22 = 1 second^-1; K23 = 0.75 second^-1
K24 = 1 second^-1; K25 = 1e-06 second^-1; K26 = 0.1 second^-1; K27 = 0.1 second^-1; K28 = 7.5 second^-1; K29 = 0.0001 second^-1; K30 = 0.0001 second^-1; K31 = 1 second^-1; K32 = 1.7 second^-1; K33 = 1 second^-1; K34 = 0.01 second^-1; K35 = 0.001 second^-1
K36 = 1.25 second^-1; K37 = 2.5 second^-1; K38 = 10 second^-1